Relations of Saccharomyces cerevisiae phenylacetic acid in KEGG, through Pathway Commons
The pairs below are inferred automatically from reactions and complexes. Any citations are for those, not for the pair itself.

phenylacetic acid is produced from 2-phenylacetamide.